Organism: Homo sapiens

Regulation collected from pathway and interaction resources:
Binding partners, no direction known: DNAJB1 [HINT, HuRI, IntAct; PMID 33961781, 35271311, 32296183]; EEF1A1 [HINT, HuRI, IntAct; PMID 33961781, 32296183]; EEF1A2 [HINT, HuRI, IntAct; PMID 33961781, 32296183]

Intercellular roles and location: intracellular

Target: TTLL12
Identifier: Q14166
Protein name: Tubulin--tyrosine ligase-like protein 12